5-Methylmaleylacetate (cpd19572) in ModelSEED biochemistry

formula C7H6O5, charge -2, mass 172.0; SMILES CC(C(=O)[O-])C(=O)/C=C\C(=O)[O-]; InChIKey MMXCAAVDMQKUFL-IHWYPQMZSA-L

KEGG C18306

Formed in:
- NADH + 2-Chloro-5-methylmaleylacetate <=> NAD + Cl- + 5-Methylmaleylacetate (rxn16085, EC 1.3.1.32)
Consumed in:
- NADH + H+ + 5-Methylmaleylacetate => NAD + 2-Methyl-3-oxoadipate (rxn16086, EC 1.3.1.32)